# Elongator complex protein 1 (IKBKAP, UniProt O95163)

Organism: Homo sapiens

## Function
May act as a scaffold protein that may assemble active IKK-MAP3K14 complexes (IKKA, IKKB and MAP3K14/NIK).

## Regulation
[Mitogen-activated protein kinase kinase kinase 14:Mitogen-activated protein kinase kinase kinase 1] activates (+) [Dual specificity phosphatase 1:Inhibitor of nuclear factor kappa-B kinase subunit alpha:Elongator complex protein 1:Inhibitor of nuclear factor kappa-B kinase subunit beta:Inhibitor of nuclear factor kappa-B kinase]
[Dual specificity phosphatase 1:Inhibitor of nuclear factor kappa-B kinase subunit alpha:Elongator complex protein 1:Inhibitor of nuclear factor kappa-B kinase subunit beta:Inhibitor of nuclear factor kappa-B kinase] activates (+) [Nuclear factor NF-kappa-B p105 subunit:NF-kappa-B inhibitor alpha]